EC 1.18.6.1: nitrogenase (BRENDA) (part 4 of 8)
Reaction: 8 reduced ferredoxin + 8 H+ + N2 + 16 ATP + 16 H2O = 8 oxidized ferredoxin + H2 + 2 NH3 + 16 ADP + 16 phosphate

Cofactors (continued):
- iron-molybdenum cofactor; Rhodobacter capsulatus, Klebsiella pneumoniae, Azotobacter vinelandii [Siemann 2003, Cui 2003, Lukoyanov 2015]
- iron-molybdenum cofactor (7Fe:9S:C:Mo:R-homocitrate cluster); Clostridium pasteurianum, Azotobacter vinelandii [Morrison 2017]
- iron-molybdenum cofactor (Mo-7Fe-9S-Ci-homocitrate); Azotobacter vinelandii [Scott 2014]
- iron-molybdenum cofactor ([7Fe:8S:1Se:Mo:C]-R-homocitrate cluster); Azotobacter vinelandii [Spatzal 2015]
- iron-molybdenum cofactor (composed of two subunits: 1. the MoFe protein is an alpha2beta2 heterotetramer (encoded by nifD and nifK) that contains two metalloclusters: FeMo-cofactor is a [Mo-7Fe-9S-C-homocitrate] cluster which serves as the active site of substrate binding and reduction, and the P-cluster, a [8Fe-7S] cluster which shuttles electrons to FeMo-cofactor. 2. The Fe protein (encoded by nifH) is a c2 homodimer bridged by an intersubunit [4Fe-4S] cluster that serves as the obligate electron donor to the MoFe protein); Paenibacillus polymyxa [Liu 2019]
- iron-molybdenum cofactor (dependent on, the enzyme complex contains a molybdenum-iron protein harboring the active site, the cofactor is composed of a [Mo-3Fe-3S] subcluster and a [4Fe3S] subcluster bridged by 3 sulfide pairs, with homocitrate bound to the molybdenum, structure determination and analysis); Azotobacter vinelandii [Benton 2003]
- iron-molybdenum cofactor (enzyme contains a [7Fe9S-Mo-X-homocitrate] metallocluster, structure, redox status, part of the MoFe protein); Azotobacter vinelandii [Seefeldt 2004]
- iron-molybdenum cofactor (located at the active site in the MoFe protein); Klebsiella pneumoniae [Soboh 2010]
- iron-molybdenum cofactor (modelling of the FeMo-cofactor binding site in the alpha70Ile MoFe protein structure); Azotobacter vinelandii [Sarma 2010]
- iron-molybdenum cofactor (molybdenum-iron protein component with an iron-molybdenum cofactor center, biosynthesis of the cofactor, detailed overview. NifS and NifU launch the process by synthesizing small Fe/S fragments, such as the [Fe2S2] clusters and the [Fe4S4] clusters. These small Fe/S building blocks are assembled into a large Fe/S core on NifB and further processed on NifEN with the assistance of Fe protein. Upon the completion of assembly on NifEN, the mature FeMoco is subsequently delivered to its target location within theMoFe protein, resulting in the formation of an active holo-MoFe protein); Azotobacter vinelandii [Hu 2010]
- iron-molybdenum cofactor (required for activity of the enzyme complex, insertion in the presynthesized apodinitrogenase involving the monomeric 26 kDa NafY protein, which binds the FeMo cofactor with very high affinity via its HIs121, the cofactor-NafY-complex exhibits an EPR signal similar to isolated FeMo cofactor and the M-center of the enzyme, NafY also binds the biosynthetic precursor of the MoFe cofactor, the NifB-cofacor, determination of binding sites); Azotobacter vinelandii [Rubio 2004]
- iron-molybdenum cofactor (substrate interaction at an iron-sulfur face of the FeMo-cofactor during nitrogenase catalysis); Azotobacter vinelandii [Barney 2004]
- iron-molybdenum cofactor (the enzyme contains 2 [8Fe-7S] P clusters and 2 active site [7Fe-9S-C-Mo-homocitrate] iron-molybdenum cofactors); Azotobacter vinelandii [Keable 2018]
- iron-vanadium cofactor (i.e. FeVco cofactor, in the V-nitrogenase); Azotobacter chroococcum [Fay 2010]
- MgATP2- (required); Azotobacter vinelandii [Hu 2010]

Metals and ions:
- contains also an inactive MoFe protein species; Clostridium pasteurianum [Zumft 1975]
- metal-sulfur cluster, e.g. [4Fe-4S]; Cereibacter sphaeroides, Klebsiella pneumoniae, Clostridium pasteurianum, Azotobacter vinelandii, Paenibacillus polymyxa, Rhodospirillum rubrum, Chromatium sp., Rhizobium sp., Rhizobium leguminosarum, Rhodopseudomonas sp., Desulfovibrio sp., Anabaena sp., Anabaena cylindrica, Frankia sp., Leptolyngbya boryana, Azotobacter sp., Chlorobium sp., Azospirillum sp., Gloeothece sp. [Haaker 1987]
- other metal ions, e.g. Cu2+, Mg2+, Zn2+, Ca2+, at levels of 1-2 atoms per mol detected in the MoFe protein, no evidence for specific requirement, except for Mg2+ in MgATP complex, of any of these metals; Bradyrhizobium japonicum, Klebsiella pneumoniae, Clostridium pasteurianum, Azotobacter vinelandii, Paenibacillus polymyxa, Rhodospirillum rubrum, Allochromatium vinosum, Bradyrhizobium lupini, Anabaena cylindrica, Azotobacter chroococcum, Corynebacterium flavescens [Winter 1976]
- redox properties of metal clusters; Rhodobacter capsulatus [Siemann 2002]
- rhenium cannot substitute for molybdenum in vitro, nor in vivo; Rhodobacter capsulatus [Siemann 2003]
- structure and organization of metal clusters; Clostridium pasteurianum, Azotobacter vinelandii, Azotobacter chroococcum [Kim 1994, Blanchard 1996, Kim 1995]
- structure catalytic role, and mechanism of the P-cluster, part of the MoFe protein, which has a role in immediate electron acceptance from the Fe protein; Azotobacter vinelandii [Igarashi 2003]
- structures of the metal centers in Fe protein and MoFe protein, overview; Azotobacter vinelandii [Hu 2010]
- the iron-only nitrogenase form contains no molybdenum, vanadium or any other heterometal atom; Rhodobacter capsulatus [Schneider 1997]
- Ca2+ (1.2 gatom per mol of MoFe protein); Klebsiella pneumoniae [Palmer 1975]
- Co2+ (can replace Mg2+, but is less effective); Azotobacter vinelandii [Bulen 1972]
- Co2+ (divalent cation requirement is satisfied by Co2+, is best supported by concentrations of divalent cation one-half the concentration of ATP); Azotobacter vinelandii [Burns 1972]
- Cu2+ (1.4 gatom per mol of MoFe protein); Klebsiella pneumoniae [Palmer 1975]
- Fe (in the active site iron-molybdenum cofactor, and as 4Fe-4S cluster in the Fe protein); Klebsiella pneumoniae [Soboh 2010]
- Fe (molybdenum-iron protein component and an iron protein component with an iron-molybdenum cofactor center. Schematic structure of the alpha2-dimeric Fe protein, which contains a [Fe4S4] cluster at the subunit interface and an MgATP binding site within each subunit, overview); Azotobacter vinelandii [Hu 2010]
- Fe2+; Anabaena sp., Azotobacter vinelandii [Masukawa 2010, Shaw 2014]
- Fe2+ (as part of the Fe protein in the MoFe protein, [4Fe-4S] clusters); Methanococcus maripaludis [Dodsworth 2007]
- Fe2+ (can replace Mg2+, but is less effective); Azotobacter vinelandii [Bulen 1972]
- Fe2+ (different VO2+-nucleotide coordination environments exist for the Fe-protein Kp2 that depend on pH and are distinguishable by EPR spectroscopy, Kp2 structure, overview); Klebsiella pneumoniae [Petersen 2008b]
- Fe2+ (divalent cation requirement is satisfied by Fe2+, is best supported by concentrations of divalent cation one-half the concentration of ATP); Azotobacter vinelandii [Burns 1972]
- Fe2+ (in [Fe-S] clusters); Azotobacter vinelandii [Dos Santos 2007]
- Fe2+ (nitrogenase Fe protein, the FeS cluster exhibits very little change upon MgATP binding, two bound nucleotides are believed to mediate the diverse, functionally essential structural rearrangements in the Fe protein); Klebsiella pneumoniae [Petersen 2008a]
- Fe2+ (part of the iron-molybdenum and molybdenum-iron cofactors); Azotobacter vinelandii [Curatti 2007]
- Fe2+ (required); Paenibacillus polymyxa [Liu 2019]
- Iron; Cereibacter sphaeroides, Klebsiella pneumoniae, Clostridium pasteurianum, Azotobacter vinelandii, Paenibacillus polymyxa, Rhodospirillum rubrum, Chromatium sp., Rhizobium sp., Rhizobium leguminosarum, Rhodopseudomonas sp., Desulfovibrio sp., Anabaena sp., Anabaena cylindrica, Frankia sp., Leptolyngbya boryana, Azotobacter sp., Chlorobium sp., Azospirillum sp., Gloeothece sp., Bradyrhizobium lupini, Azotobacter chroococcum, Azospirillum brasilense, Trichormus variabilis, Oscillatoria sp., Xanthobacter autotrophicus, Rhodobacter capsulatus [Haaker 1987, Duyvis 1998, Vignais 1985, Eady 1980, Mortenson 1979, Shah 1984, Shah 1986, Bulen 1972, Mortenson 1972, Oelze 1988, Berndt 1978, Emerich 1978, Hallenbeck 1979, Hallenbeck 1982, Zumft 1975, Duyvis 1994, Fisher 2000, Bursey 1998]
- Iron (17-19 atoms of iron per molecule of MoFe protein, overview); Bradyrhizobium japonicum, Klebsiella pneumoniae, Clostridium pasteurianum, Azotobacter vinelandii, Allochromatium vinosum [Eady 1980]
- Iron (17.5 gatom per mol of MoFe protein); Klebsiella pneumoniae [Palmer 1975]
- Iron (18-36 atoms of iron per molecule of MoFe protein , overview); Escherichia coli, Bradyrhizobium japonicum, Klebsiella pneumoniae, Clostridium pasteurianum, Azotobacter vinelandii, Paenibacillus polymyxa, Rhodospirillum rubrum, Rhizobium sp., Desulfovibrio desulfuricans, Allochromatium vinosum, Bradyrhizobium lupini, Anabaena cylindrica, Azotobacter chroococcum, Leptolyngbya boryana, Gloeocapsa sp., Corynebacterium flavescens, Ornithopus sativus [Eady 1974]
- Iron (2.7-4.1 mol per mol of Fe protein); Rhodobacter capsulatus [Vignais 1985]
- Iron (20 atoms of iron per molecule of MoFe protein); Rhodospirillum rubrum [Vignais 1985]
- Iron (22.5 atoms of iron per molecule of protein); Rhizobium sp. [Kush 1985]
- Iron (24 atoms of iron per molecule of MoFe protein); Nitrospirillum amazonense [Song 1985]
- Iron (27.7 atoms of iron per molecule of MoFe protein); Rhodobacter capsulatus [Vignais 1985]
- Iron (3.1); Rhizobium sp. [Kush 1985]
- Iron (4 atoms of iron per molecule of Fe protein); Klebsiella pneumoniae, Azotobacter vinelandii, Bradyrhizobium lupini, Azotobacter chroococcum [Shah 1984, Palmer 1975, Whitting 1974, Yates 1975]
- Iron (VFe protein form 1 is an incomplete form that contains only 1 cofactor and 1 [4Fe-4S] cluster with an additional [Fe4-S4]-like cluster); Azotobacter vinelandii [Blanchard 1996]
- Iron (characterization of the metal clusters in the nitrogenase molybdenum-iron and vanadium-iron proteins); Azotobacter vinelandii [Morningstar 1987]
- Iron (component Gd1, iron and molybdenum in a 12:1 ratio. Component Gd2, 3.9 Fe atoms per molecule); Gluconacetobacter diazotrophicus [Fisher 2005]
- Iron (contains [4Fe4S] cluster); Azotobacter vinelandii, Clostridium pasteurianum, Azotobacter chroococcum [Christiansen 1998, Erickson 1999, Christiansen 2000, Kim 1994, Blanchard 1996]
- Iron (contains iron); Azotobacter vinelandii [Yang 2014]
- Iron (contains iron and a Fe-Mo cofactor (the active site, a [7Fe:9S:Mo:C:R-homocitrate] cluster)); Azotobacter vinelandii, Clostridium pasteurianum, Klebsiella pneumoniae [Morrison 2015]
- Iron (dependent on, the enzyme complex contains a molybdenum-iron protein harboring the active site, the enzyme complex contains also a dimeric iron protein); Azotobacter vinelandii [Benton 2003]
- Iron (dependent on, the enzyme complex contains a molybdenum-iron protein, and a dimeric iron protein); Klebsiella pneumoniae [Cui 2003]
- Iron (dependent on, the enzyme complex contains a molybdenum-iron, a tetramer with 2 different subunits and 4 organo-metallic clusters, i.e. 2 iron-molybdenum cofactors and 2 P-clusters encoded by the genes nifD and nifK, the enzyme complex contains also a dimeric iron protein, encoded by the nifH gene, with a [4Fe4S] cluster between subunits and 2 MgATP binding sites, mechanism of electron transfer between metal clusters, mechanism of switch I and II, complex formation with the MoFe protein, also between different species, overview); Azotobacter vinelandii [Igarashi 2003]
- Iron (dependent on, the enzyme complex contains a molybdenum-iron, a tetramer with 2 different subunits and 4 organo-metallic clusters, i.e. 2 iron-molybdenum cofactors and 2 P-clusters, the enzyme complex contains also a homodimeric iron protein encoded by the nifH gene); Herbaspirillum seropedicae [Klassen 2003]
- Iron (enzyme consists of 2 proteins: a molybdenum and iron-containing protein, MoFe protein, component I, dinitrogenase, and an iron containing protein, Fe protein, component II, dinitrogenase reductase, together they form the active nitrogenase complex); Rhodobacter capsulatus, Klebsiella pneumoniae, Azotobacter vinelandii, Rhodospirillum rubrum, Allochromatium vinosum [Vignais 1985, Shah 1984]
- Iron (enzyme contains a [7Fe9S-Mo-X-homocitrate] metallocluster, 1 of 2 different models proposes one or more Fe atoms in the Mo cofactor to be responsible for substrate binding); Azotobacter vinelandii [Seefeldt 2004]
- Iron (enzyme contains an iron-molybdenum cofactor); Azotobacter vinelandii [Rubio 2004]
- Iron (freeze-trapping the FeMo-cofactor in a S=1/2 state with hydrazine as substrate in mutant V70A/H195Q. The trapped intermediate incorporates a hydrazine-derived species bound to the FeMo-cofactor); Azotobacter vinelandii [Barney 2005]
- Iron (in FeMo cofactor and MoFe protein); Azotobacter vinelandii [Sarma 2010]
- Iron (in the FeMo cofactor); Azotobacter vinelandii [Kaiser 2011]
- Iron (iron content of MoFe protein: 30); Azotobacter vinelandii [Vignais 1985]
- Iron (iron content of the iron protein: 3.5); Desulfovibrio desulfuricans [Eady 1974]
- Iron (reduction kinetics); Clostridium pasteurianum, Azotobacter vinelandii [Erickson 1999]
- Iron (required, part of the MoFe protein cofactor); Rhodobacter capsulatus [Siemann 2003]
- Iron (the MoFe protein contains 2 molybdenum, about 30 iron and 30 inorganic sulphur atoms, 16 of the 30 Fe atoms are associated with S2- in four cubic [4Fe-4S] clusters, the remaining metal atoms are arranged in two copies of a cofactor called FeMo cofactor, FeMoCo, with a minimum stoichiometry of MoFe6S8-9); Azotobacter vinelandii [Vignais 1985]
- Iron (the iron-only enzyme consists of 2 components: Fe protein and FeFe protein, the latter contains 26 Fe atoms per molecul of protein); Rhodobacter capsulatus [Schneider 1997]
- Iron in the MoFe protein and the Fe protein; Azotobacter vinelandii [Lee 2010]
- Mg2+; Cereibacter sphaeroides, Klebsiella pneumoniae, Clostridium pasteurianum, Azotobacter vinelandii, Paenibacillus polymyxa, Rhodospirillum rubrum, Chromatium sp., Rhizobium sp., Rhizobium leguminosarum, Rhodopseudomonas sp., Desulfovibrio sp., Anabaena sp., Anabaena cylindrica, Frankia sp., Leptolyngbya boryana, Azotobacter sp., Chlorobium sp., Azospirillum sp., Gloeothece sp. [Haaker 1987, Benton 2003, Barney 2004, Dos Santos 2007, Curatti 2007]
- Mg2+ (1.8 gatom per mol of MoFe protein); Klebsiella pneumoniae [Palmer 1975]
- Mg2+ (5 mM MgCl2 used in assay conditions); Azotobacter vinelandii [Spatzal 2015]
- Mg2+ (Mg2+ required for MgATP complex); Azotobacter vinelandii, Bradyrhizobium japonicum, Klebsiella pneumoniae, Clostridium pasteurianum, Paenibacillus polymyxa, Rhodospirillum rubrum, Allochromatium vinosum, Bradyrhizobium lupini, Anabaena cylindrica, Azotobacter chroococcum, Corynebacterium flavescens, Escherichia coli, Rhizobium sp., Desulfovibrio desulfuricans, Leptolyngbya boryana, Gloeocapsa sp., Ornithopus sativus, Azospirillum brasilense, Trichormus variabilis, Anabaena sp., Frankia sp., Azotobacter sp., Oscillatoria sp., Gloeothece sp., Chromatium sp. [Duyvis 1998, Winter 1976, Eady 1974, Mortenson 1979, Shah 1984, Palmer 1975, Shah 1986, Bulen 1972, Tso 1974, Oelze 1988, Zumft 1975, Duyvis 1994, Rasche 1997, Erickson 1999, Bursey 1998, Dilworth 1998, Kim 1994, Johnson 1996]
- Mg2+ (MgATP2- is required); Azotobacter vinelandii [Hu 2010]
- Mg2+ (divalent metal requirement is satisfied by Mg2+, reaction is best supported by concentration of divalent cation one-half the concentration of ATP); Azotobacter vinelandii [Burns 1972]
- Mg2+ (required); Azotobacter vinelandii, Paenibacillus polymyxa [Roth 2010, Sickerman 2017, Liu 2019]
- Mg2+ (required for ATP binding and MgATP hydrolysis, 2 MgATP binding sites on the iron protein connected via residues K15, D125, and C132, binding changes the conformation and the redox status of the [4Fe4S] cluster of the iron protein, mechanism, overview); Azotobacter vinelandii [Igarashi 2003]
- Mg2+ (required, the FeS cluster exhibits very little change upon MgATP binding); Klebsiella pneumoniae [Petersen 2008a]
- Mn2+ (can replace Mg2+, but is less effective); Azotobacter vinelandii [Bulen 1972]
- Mn2+ (divalent cation requirement is satisfied by Mn2+, is best supported by concentrations of divalent cation one-half the concentration of ATP); Azotobacter vinelandii [Burns 1972]
- Mo (in the active site iron-molybdenum cofactor); Klebsiella pneumoniae [Soboh 2010]
- Mo (molybdenum-iron protein component with an iron-molybdenum cofactor center. Schematic structureof the alpha2beta2-tetrameric MoFe protein, which contains a pair of unique clusters in each ab-subunit dimer, the P-cluster ([Fe8S7]) at the alphabeta-subunit interface, and the FeMoco ([MoFe7S9X], where X=C,N, or O) within the alpha-subunit); Azotobacter vinelandii [Hu 2010]
- Molybdenum; Cereibacter sphaeroides, Klebsiella pneumoniae, Clostridium pasteurianum, Azotobacter vinelandii, Paenibacillus polymyxa, Rhodospirillum rubrum, Chromatium sp., Rhizobium sp., Rhizobium leguminosarum, Rhodopseudomonas sp., Desulfovibrio sp., Anabaena sp., Anabaena cylindrica, Frankia sp., Leptolyngbya boryana, Azotobacter sp., Chlorobium sp., Azospirillum sp., Gloeothece sp., Trichormus variabilis, Azotobacter chroococcum, Bradyrhizobium lupini, Azospirillum brasilense, Oscillatoria sp., Xanthobacter autotrophicus, Rhodobacter capsulatus [Haaker 1987, Duyvis 1998, Vignais 1985, Houchins 1984, Pau 1989a, Shah 1986, Bulen 1972, Mortenson 1972, Whitting 1974, Oelze 1988, Berndt 1978, Emerich 1978, Hallenbeck 1979, Hallenbeck 1982, Duyvis 1994, Christiansen 1998, Bursey 1998, Christiansen 2000, Masukawa 2010, Shaw 2014]
- Molybdenum (1 gatom per mol of MoFe protein); Klebsiella pneumoniae [Palmer 1975]
- Molybdenum (1-2 gatom per mol of MoFe protein , overview); Bradyrhizobium japonicum, Klebsiella pneumoniae, Clostridium pasteurianum, Azotobacter vinelandii, Paenibacillus polymyxa, Rhodospirillum rubrum, Allochromatium vinosum, Bradyrhizobium lupini, Azotobacter chroococcum, Escherichia coli, Rhizobium sp., Desulfovibrio desulfuricans, Anabaena cylindrica, Leptolyngbya boryana, Gloeocapsa sp., Corynebacterium flavescens, Ornithopus sativus [Eady 1980, Eady 1974, Mortenson 1979]
- Molybdenum (1.2-1.3 gatom per mol of MoFe protein); Rhodobacter capsulatus, Rhizobium sp. [Vignais 1985, Kush 1985]
- Molybdenum (1.7 gatom per mol of MoFe protein); Rhodospirillum rubrum [Vignais 1985]
- Molybdenum (2 gatom per mol of MoFe protein); Azotobacter vinelandii, Nitrospirillum amazonense [Vignais 1985, Song 1985]
- Molybdenum (23 mol Fe + 1.9 mol Mo per mol of MoFe protein); Azotobacter chroococcum [Yates 1975]
- Molybdenum (6 iron atoms to 1 molybdenum atom in MoFe protein); Klebsiella pneumoniae [Shah 1984]
- Molybdenum (MoFe-cofactor contains 2 clusters of composition [4Fe-3S] and [1Mo-3Fe-3S] that are brigded by 3 nonprotein ligands); Clostridium pasteurianum, Azotobacter vinelandii, Azotobacter chroococcum [Kim 1994]
- Molybdenum (also possesses Mo-independent nitrogenases: one vanadium containing nitrogenase and another lacking both molybdenum and vanadium); Azotobacter vinelandii [Pau 1989a, Pau 1989b]
- Molybdenum (characterization of the metal clusters in the nitrogenase molybdenum-iron protein); Azotobacter vinelandii [Morningstar 1987]
- Molybdenum (component Gd1, iron and molybdenum in a 12:1 ratio, molybdenum content is 1.4 atoms per enzyme tetramer); Gluconacetobacter diazotrophicus [Fisher 2005]
- Molybdenum (contains a Fe-Mo cofactor (the active site, a [7Fe:9S:Mo:C:R-homocitrate] cluster)); Azotobacter vinelandii, Clostridium pasteurianum, Klebsiella pneumoniae [Morrison 2015]
- Molybdenum (contains molybdenum); Azotobacter vinelandii [Yang 2014]
- Molybdenum (dependent on, the enzyme complex contains a molybdenum-iron protein harboring the active site); Klebsiella pneumoniae [Cui 2003]
- Molybdenum (dependent on, the enzyme complex contains a molybdenum-iron protein harboring the active site, the cofactor is composed of a [Mo-3Fe-3S] subcluster and a [4Fe3S] subcluster bridged by 3 sulfide pairs, with homocitrate bound to the molybdenum, structure determination and analysis); Azotobacter vinelandii [Benton 2003]
- Molybdenum (dependent on, the enzyme complex contains a molybdenum-iron, a tetramer with 2 different subunits and 4 organo-metallic clusters, i.e. 2 iron-molybdenum cofactors [7Fe-Mo-9S-X-homocitrate] and 2 P-clusters [8Fe-7S], mechanism of electron transfer between metal clusters, complex formation with the Fe protein, also between different species, overview); Azotobacter vinelandii [Igarashi 2003]
- Molybdenum (dependent on, the enzyme complex contains a molybdenum-iron, a tetramer with 2 different subunits and 4 organo-metallic clusters, i.e. 2 iron-molybdenum cofactors and 2 P-clusters); Herbaspirillum seropedicae [Klassen 2003]
- Molybdenum (enzyme consists of 2 proteins: a molybdenum and iron-containing protein (MoFe protein, component I, dinitrogenase) and an iron containing protein (Fe protein, component II, dinitrogenase reductase), together they form the active nitrogenase complex); Rhodobacter capsulatus, Klebsiella pneumoniae, Azotobacter vinelandii, Rhodospirillum rubrum, Allochromatium vinosum, Cyanobacterium sp. [Vignais 1985, Shah 1984, Houchins 1984]
- Molybdenum (enzyme contains a [7Fe9S-Mo-X-homocitrate] metallocluster, where X can be an N atom, 1 of 2 different models proposes molydenum as the substrate binding partner in the active site); Azotobacter vinelandii [Seefeldt 2004]
- Molybdenum (enzyme contains an iron-molybdenum cofactor); Azotobacter vinelandii [Rubio 2004]
- Molybdenum (freeze-trapping the FeMo-cofactor in a S=1/2 state with hydrazine as substrate in mutant V70A/H195Q. The trapped intermediate incorporates a hydrazine-derived species bound to the FeMo-cofactor); Azotobacter vinelandii [Barney 2005]
- Molybdenum (in FeMo cofactor and MoFe protein); Azotobacter vinelandii [Sarma 2010]
- Molybdenum (in the FeMo cofactor); Azotobacter vinelandii [Kaiser 2011]
- Molybdenum (in the FeMoco cofactor of the MoFe protein); Azotobacter chroococcum [Fay 2010]
- Molybdenum (mol Mo per mol MoFeprotein: wild-type and mutant H195Q 1.9, mutant H195N and Q191K 0.9); Azotobacter vinelandii [Fisher 2000]
- Molybdenum (molybdenum metabolism, cofactor synthesis from nif genes , regulation and structure, overview); Klebsiella pneumoniae, Clostridium pasteurianum, Azotobacter vinelandii, Chromatium sp., Rhizobium sp. [Shah 1984, Zumft 1975]
- Molybdenum (part of the iron-molybdenum and molybdenum-iron cofactors); Azotobacter vinelandii [Curatti 2007]
- Molybdenum (required, bound to its dithiolene moiety of the molybdopterin cofactor); Paenibacillus polymyxa [Liu 2019]

References:
[Haaker 1987] Haaker, H.; Klugkist, J. The bioenergetics of electron transport to nitrogenase (1987), FEMS Microbiol. Rev., 46, 57-71.
[Duyvis 1998] Duyvis, M.G.; Wassink, H.; Haaker, H. Nitrogenase of Azotobacter vinelandii: kinetic analysis of the Fe protein redox cycle (1998), Biochemistry, 37, 17345-17354.
[Vignais 1985] Vignais, P.M.; Colbeau, A.; Willison, J.C.; Jouanneau, Y. Hydrogenase, nitrogenase, and hydrogen metabolism in the photosynthetic bacteria (1985), Adv. Microb. Physiol., 26, 155-234.
[Eady 1980] Eady, R.R. Isolation and characterization of various nitrogenases (1980), Methods Enzymol., 69, 753-778.
[Winter 1976] Winter, H.C.; Burris, R.H. Nitrogenase (1976), Annu. Rev. Biochem., 45, 409-426.
[Eady 1974] Eady, R.R.; Postgate, J.R. Nitrogenase (1974), Nature, 249, 805-810.
[Mortenson 1979] Mortenson, L.E.; Thorneley, R.N.F. Structure and function of nitrogenase (1979), Annu. Rev. Biochem., 48, 387-418.
[Shah 1984] Shah, V.K.; Ugalde, R.A.; Imperial, J.; Brill, W.J. Molybdenum in nitrogenase (1984), Annu. Rev. Biochem., 53, 231-257.
[Houchins 1984] Houchins, J.P. The physiology and biochemistry of hydrogen metabolism in cyanobacteria (1984), Biochim. Biophys. Acta, 768, 227-255.
[Palmer 1975] Palmer, G. Iron-sulfur proteins (1975), The Enzymes, 3rd Ed. (Boyer, P. D. , ed. ), 12, 1-56.
[Pau 1989a] Pau, R.N. Nitrogenases without molybdenum (1989), Trends Biochem. Sci., 14, 183-186.
[Burns 1972] Burns, R.C.; Hardy, R.W.F. Purification of nitrogenase and crystallization of its Mo-Fe protein (1972), Methods Enzymol., 24, 480-496.
[Pau 1989b] Pau, R.N.; Mitchenall, L.A.; Robson, R.L. Genetic evidence for an Azotobacter vinelandii nitrogenase lacking molybdenum and vanadium (1989), J. Bacteriol., 171, 124-129.
[Morningstar 1987] Morningstar, J.E.; Johnson, M.K.; Case, E.E.; Hales, B.J. Characterization of the metal clusters in the nitrogenase molybdenum-iron and vanadium-iron proteins of Azotobacter vinelandii using magnetic circular dichroism spectroscopy (1987), Biochemistry, 26, 1795-1800.
[Shah 1986] Shah, V.K. Isolation and characterization of nitrogenase from Klebsiella pneumoniae (1986), Methods Enzymol., 118, 511-519.
[Bulen 1972] Bulen, W.A.; LeComte, J.R. Nitrogenase complex and its components (1972), Methods Enzymol., 24B, 456-470.
[Mortenson 1972] Mortenson, L.E. Purification aof nitrogenase from Clostridium pasteurianum (1972), Methods Enzymol., 24B, 446-456.
[Song 1985] Song, S.D.; Hartmann, A.; Burris, R.H. Purification and properties of the nitrogenase of Azospirillum amazonense (1985), J. Bacteriol., 164, 1271-1277.
[Kush 1985] Kush, A.; Elmerich, C.; Aubert, J.P. Nitrogenase of Sesbania Rhizobium strain ORS571: purification, properties, and 'switch-off' by ammonia (1985), J. Gen. Microbiol., 131, 1765-1777.
[Tso 1974] Tso, M.Y.W. Some properties of the nitrogenase proteins from Clostridium pasteurianum. Molecular weight, subunit structure, isoelectric point and EPR spectra (1974), Arch. Microbiol., 99, 71-80.
[Whitting 1974] Whitting, M.J.; Dilworth, M.J. Legume root nodule nitrogenase. Purification, properties, and studies on its genetic control (1974), Biochim. Biophys. Acta, 371, 337-351.
[Oelze 1988] Oelze, J. Mechanismen zum Schutz der Sauerstoff-labilen Nitrogenase (1988), Forum Mikrobiol., 4, 116-126.
[Yates 1975] Yates, M.G.; Planque, K.; Eur. J. Biochem. 60, 467-476 (1975) Nitrogenase from Azotobacter chroococcum. Purification and properties of the component proteins
[Berndt 1978] Berndt, H.; Lowe, D.J.; Yates, M.G. The nitrogen-fixing system of Corynebacterium autotrophicum. Purification and properties of the nitrogenase components and two ferredoxins (1978), Eur. J. Biochem., 86, 133-142.
[Emerich 1978] Emerich, D.W.; Burris, R.H. Nitrogenase from Bacillus polymyxa. Purification and properties of the component proteins (1978), Biochim. Biophys. Acta, 536, 172-183.
[Hallenbeck 1979] Hallenbeck, P.C.; Kostel, P.J.; Benemann, J.R. Purification and properties of nitrogenase from the cyanobacterium, Anabaena cylindrica (1979), Eur. J. Biochem., 98, 275-284.
[Hallenbeck 1982] Hallenbeck, P.C.; Meyer, C.; Vignais, P.M. Nitrogenase from the photosynthetic bacterium Rhodopseudomonas capsulata: purification and molecular properties (1982), J. Bacteriol., 149, 708-717.
[Zumft 1975] Zumft, W.G.; Mortenson, L.E. The nitrogen-fixing complex of bacteria (1975), Biochim. Biophys. Acta, 416, 1-52.
[Duyvis 1994] Duyvis, M.G.; Wassink, H.; Haaker, H. Pre-steady-state MgATP-dependent proton production and electron transfer by nitrogenase from Azotobacter vinelandii (1994), Eur. J. Biochem., 225, 881-890.
[Schneider 1997] Schneider, K.; Gollan, U.; Drottboom, M.; Selsemeier-Voigt, S.; Muller, A. Comparative biochemical characterization of the iron-only nitrogenase and the molybdenum nitrogenase from Rhodobacter capsulatus (1997), Eur. J. Biochem., 244, 789-800.
[Siemann 2002] Siemann, S.; Schneider, K.; Drottboom, M.; Muller, A. The Fe-only nitrogenase and the Mo nitrogenase from Rhodobacter capsulatus: a comparative study on the redox properties of the metal clusters present in the dinitrogenase components (2002), Eur. J. Biochem., 269, 1650-1661.
[Rasche 1997] Rasche, M.E.; Seefeldt, L.C.; Biochemistry 36, 8574-8585 (1997) Reduction of thiocyanate, cyanate, and carbon disulfide by nitrogenase: kinetic characterization and EPR spectroscopic analysis
[Christiansen 1998] Christiansen, J.; Goodwin, P.J.; Lanzilotta, W.N.; Seefeldt, L.C.; Dean, D.R. Catalytic and biophysical properties of a nitrogenase Apo-MoFe protein produced by a nifB-deletion mutant of Azotobacter vinelandii (1998), Biochemistry, 37, 12611-12623.
[Erickson 1999] Erickson, J.A.; Nyborg, A.C.; Johnson, J.L.; Truscott, S.M.; Gunn, A.; Nordmeyer, F.R.; Watt, G.D. Enhanced efficiency of ATP hydrolysis during nitrogenase catalysis utilizing reductants That form the all-ferrous redox state of the Fe protein (1999), Biochemistry, 38, 14279-14285.
[Fisher 2000] Fisher, K.; Dilworth, M.J.; Kim, C.H.; Newton, W.E. Azotobacter vinelandii nitrogenases with substitutions in the FeMo-cofactor environment of the MoFe protein: effects of acetylene or ethylene on interactions with H+, HCN, and CN- (2000), Biochemistry, 39, 10855-10865.
[Bursey 1998] Bursey, E.H.; Burgess, B.K. Characterization of a variant iron protein of nitrogenase that is impaired in its ability to adopt the MgATP-induced conformational change (1998), J. Biol. Chem., 273, 16927-16934.
[Christiansen 2000] Christiansen, J.; Cash, V.L.; Seefeldt, L.C.; Dean, D.R. Isolation and characterization of an acetylene-resistant nitrogenase (2000), J. Biol. Chem., 275, 11459-11464.
[Dilworth 1998] Dilworth, M.J.; Fisher, K.; Kim, C.H.; Newton, W.E. Effects on substrate reduction of substitution of histidine-195 by glutamine in the alpha-subunit of the MoFe protein of Azotobacter vinelandii nitrogenase (1998), Biochemistry, 37, 17495-17505.
[Kim 1994] Kim, J.; Rees, D.C. Nitrogenase and biological nitrogen fixation (1994), Biochemistry, 33, 389-397.
[Johnson 1996] Johnson, J.L.; Tolley, A.M.; Erickson, J.A.; Watt, G.D. Steady-state kinetic studies of dithionite utilization, component protein interaction, and the formation of an oxidized iron protein intermediate during Azotobacter vinelandii nitrogenase catalysis (1996), Biochemistry, 35, 11336-11342.
[Blanchard 1996] Blanchard, C.Z.; Hales, B.J. Isolation of two forms of the nitrogenase VFe protein from Azotobacter vinelandii (1996), Biochemistry, 35, 472-478.
[Kim 1995] Kim, C.H.; Newton, W.E.; Dean, D.R. Role of the MoFe protein alpha-subunit histidine-195 residue in FeMo-cofactor binding and nitrogenase catalysis (1995), Biochemistry, 34, 2798-2808.
[Siemann 2003] Siemann, S.; Schneider, K.; Oley, M.; Muller, A. Characterization of a tungsten-substituted nitrogenase isolated from Rhodobacter capsulatus (2003), Biochemistry, 42, 3846-3857.
[Benton 2003] Benton, P.M.; Laryukhin, M.; Mayer, S.M.; Hoffman, B.M.; Dean, D.R.; Seefeldt, L.C. Localization of a substrate binding site on the FeMo-cofactor in nitrogenase: trapping propargyl alcohol with an alpha-70-substituted MoFe protein (2003), Biochemistry, 42, 9102-9109.
[Seefeldt 2004] Seefeldt, L.C.; Dance, I.G.; Dean, D.R. Substrate interactions with nitrogenase: Fe versus Mo (2004), Biochemistry, 43, 1401-1409.
[Igarashi 2003] Igarashi, R.Y.; Seefeldt, L.C. Nitrogen fixation: the mechanism of the Mo-dependent nitrogenase (2003), Crit. Rev. Biochem. Mol. Biol., 38, 351-384.
[Klassen 2003] Klassen, G.; de Oliveira Pedrosa, F.; de Souza, E.M.; Yates, M.G.; Rigo, L.U. Nitrogenase activity of Herbaspirillum seropedicae grown under low iron levels requires the products of nifXorf1 genes (2003), FEMS Microbiol. Lett., 224, 255-259.
[Cui 2003] Cui, Z.; Dunford, A.J.; Durrant, M.C.; Henderson, R.A.; Smith, B.E. Binding sites of nitrogenase: kinetic and theoretical studies of cyanide binding to extracted FeMo-cofactor derivatives (2003), Inorg. Chem., 42, 6252-6264.
[Rubio 2004] Rubio, L.M.; Singer, S.W.; Ludden, P.W. Purification and characterization of NafY (apodinitrogenase gamma subunit) from Azotobacter vinelandii (2004), J. Biol. Chem., 279, 19739-19746.
[Barney 2004] Barney, B.M.; Igarashi, R.Y.; Dos Santos, P.C.; Dean, D.R.; Seefeldt, L.C. Substrate interaction at an iron-sulfur face of the FeMo-cofactor during nitrogenase catalysis (2004), J. Biol. Chem., 279, 53621-53624.
[Barney 2005] Barney, B.M.; Laryukhin, M.; Igarashi, R.Y.; Lee, H.I.; Dos Santos, P.C.; Yang, T.C.; Hoffman, B.M.; Dean, D.R.; Seefeldt, L.C. Trapping a hydrazine reduction intermediate on the nitrogenase active site (2005), Biochemistry, 44, 8030-8037.
[Fisher 2005] Fisher, K.; Newton, W.E. Nitrogenase proteins from Gluconacetobacter diazotrophicus, a sugarcane-colonizing bacterium (2005), Biochim. Biophys. Acta, 1750, 154-165.
[Dodsworth 2007] Dodsworth, J.A.; Leigh, J.A. NIFI1,2 inhibits nitrogenase by competing with Fe protein for binding to the MoFe protein (2007), Biochem. Biophys. Res. Commun., 364, 378-382.
[Petersen 2008a] Petersen, J.; Fisher, K.; Lowe, D.J. Structural basis for VO2+ inhibition of nitrogenase activity (A): 31P and 23Na interactions with the metal at the nucleotide binding site of the nitrogenase Fe protein identified by ENDOR spectroscopy (2008), J. Biol. Inorg. Chem., 13, 623-635.
[Petersen 2008b] Petersen, J.; Mitchell, C.J.; Fisher, K.; Lowe, D.J. Structural basis for VO(2+)-inhibition of nitrogenase activity: (B) pH-sensitive inner-sphere rearrangements in the 1H-environment of the metal coordination site of the nitrogenase Fe-protein identified by ENDOR spectroscopy (2008), J. Biol. Inorg. Chem., 13, 637-650.
[Dos Santos 2007] Dos Santos, P.C.; Mayer, S.M.; Barney, B.M.; Seefeldt, L.C.; Dean, D.R. Alkyne substrate interaction within the nitrogenase MoFe protein (2007), J. Inorg. Biochem., 101, 1642-1648.
[Curatti 2007] Curatti, L.; Hernandez, J.A.; Igarashi, R.Y.; Soboh, B.; Zhao, D.; Rubio, L.M. In vitro synthesis of the iron-molybdenum cofactor of nitrogenase from iron, sulfur, molybdenum, and homocitrate using purified proteins (2007), Proc. Natl. Acad. Sci. USA, 104, 17626-17631.
[Masukawa 2010] Masukawa, H.; Inoue, K.; Sakurai, H.; Wolk, C.P.; Hausinger, R.P. Site-directed mutagenesis of the Anabaena sp. strain PCC 7120 nitrogenase active site to increase photobiological hydrogen production (2010), Appl. Environ. Microbiol., 76, 6741-6750.
[Hu 2010] Hu, Y.; Fay, A.W.; Lee, C.C.; Wiig, J.A.; Ribbe, M.W. Dual functions of NifEN: insights into the evolution and mechanism of nitrogenase (2010), Dalton Trans., 39, 2964-2971.
[Soboh 2010] Soboh, B.; Boyd, E.S.; Zhao, D.; Peters, J.W.; Rubio, L.M. Substrate specificity and evolutionary implications of a NifDK enzyme carrying NifB-co at its active site (2010), FEBS Lett., 584, 1487-1492.
[Fay 2010] Fay, A.W.; Blank, M.A.; Lee, C.C.; Hu, Y.; Hodgson, K.O.; Hedman, B.; Ribbe, M.W. Characterization of isolated nitrogenase FeVco (2010), J. Am. Chem. Soc., 132, 12612-12618.
[Roth 2010] Roth, L.E.; Nguyen, J.C.; Tezcan, F.A. ATP- and iron-protein-independent activation of nitrogenase catalysis by light (2010), J. Am. Chem. Soc., 132, 13672-13674.
[Sarma 2010] Sarma, R.; Barney, B.; Keable, S.; Dean, D.; Seefeldt, L.; Peters, J. Insights into substrate binding at FeMo-cofactor in nitrogenase from the structure of an alpha70Ile MoFe protein variant (2010), J. Inorg. Biochem., 104, 385-389.
[Lee 2010] Lee, C.C.; Hu, Y.; Ribbe, M.W. Vanadium nitrogenase reduces CO (2010), Science, 329, 642.
[Kaiser 2011] Kaiser, J.T.; Hu, Y.; Wiig, J.A.; Rees, D.C.; Ribbe, M.W. Structure of precursor-bound NifEN: a nitrogenase FeMo cofactor maturase/insertase (2011), Science, 331, 91-94.
[Shaw 2014] Shaw, S.; Lukoyanov, D.; Danyal, K.; Dean, D.R.; Hoffman, B.M.; Seefeldt, L.C. Nitrite and hydroxylamine as nitrogenase substrates mechanistic implications for the pathway of N2 reduction (2014), J. Am. Chem. Soc., 136, 12776-12783 .
[Yang 2014] Yang, K.Y.; Haynes, C.A.; Spatzal, T.; Rees, D.C.; Howard, J.B. Turnover-dependent inactivation of the nitrogenase MoFe-protein at high pH (2014), Biochemistry, 53, 333-343 .
[Morrison 2015] Morrison, C.N.; Hoy, J.A.; Zhang, L.; Einsle, O.; Rees, D.C. Substrate pathways in the nitrogenase MoFe protein by experimental identification of small molecule binding sites (2015), Biochemistry, 54, 2052-2060 .
[Sickerman 2017] Sickerman, N.S.; Hu, Y.; Ribbe, M.W. Activation of CO2 by vanadium nitrogenase (2017), Chem. Asian J., 12, 1985-1996 .
[Spatzal 2015] Spatzal, T.; Perez, K.A.; Howard, J.B.; Rees, D.C. Catalysis-dependent selenium incorporation and migration in the nitrogenase active site iron-molybdenum cofactor (2015), eLife, 4, e11620 .
[Scott 2014] Scott, A.D.; Pelmenschikov, V.; Guo, Y.; Yan, L.; Wang, H.; George, S.J.; Dapper, C.H.; Newton, W.E.; Yoda, Y.; Tanaka, Y.; Cramer, S.P. Structural characterization of CO-inhibited Mo-nitrogenase by combined application of nuclear resonance vibrational spectroscopy, extended X-ray absorption fine structure, and density functional theory new insights into the effects of CO binding and the (2014), J. Am. Chem. Soc., 136, 15942-15954 .
[Lukoyanov 2015] Lukoyanov, D.; Yang, Z.Y.; Khadka, N.; Dean, D.R.; Seefeldt, L.C.; Hoffman, B.M. Identification of a key catalytic intermediate demonstrates that nitrogenase is activated by the reversible exchange of N2 for H2 (2015), J. Am. Chem. Soc., 137, 3610-3615 .
[Morrison 2017] Morrison, C.N.; Spatzal, T.; Rees, D.C. Reversible protonated resting state of the nitrogenase active site (2017), J. Am. Chem. Soc., 139, 10856-10862 .
[Keable 2018] Keable, S.; Vertemara, J.; Zadvornyy, O.; Eilers, B.; Danyal, K.; Rasmussen, A.; De Gioia, L.; Zampella, G.; Seefeldt, L.; Peters, J. Structural characterization of the nitrogenase molybdenum-iron protein with the substrate acetylene trapped near the active site (2018), J. Inorg. Biochem., 180, 129-134 .
[Liu 2019] Liu, X.; Zhao, X.; Li, X.; Chen, S. Suppression of hesA mutation on nitrogenase activity in Paenibacillus polymyxa WLY78 with the addition of high levels of molybdate or cystine (2019), PeerJ, 7, e6294.